EC 1.14.19.B9: cis-DELTA13 desaturase (BRENDA)
Synonyms: DELTA13 desaturase, DELTA13 FAD, FADX, FADX-1A

Okada, S.; Zhou, X.R.; Damcevski, K.; Gibb, N.; Wood, C.; Hamberg, M.; Haritos, V.S. Diversity of DELTA12 fatty acid desaturases in santalaceae and their role in production of seed oil acetylenic fatty acids (2013), J. Biol. Chem., 288, 32405-32413.
Organisms: Exocarpos cupressiformis, Santalum acuminatum
Protein: U5LP87 (FADX-1A) [Exocarpos cupressiformis]; U5LRN8 [Santalum acuminatum]
Natural substrates and products: the FADX group enzymes have no detectable DELTA12 FAD activity but instead catalyze cis-DELTA13 desaturation of stearolic acid [Exocarpos cupressiformis, Santalum acuminatum]
Substrates and products: octadec-9-ynoyl-[glycerolipid] + 2 ferrocytochrome b5 + O2 + 2 H+ -> (13Z)-octadecen-13-en-9-ynoyl-[glycerolipid] + 2 ferricytochrome b5 + 2 H2O [Santalum acuminatum]; octadec-9-ynoyl-[glycerolipid] + 2 ferrocytochrome b5 + O2 + 2 H+ -> (13Z)-octadecen-13-en-9-ynoyl-[glycerolipid] + 2 ferricytochrome b5 + 2 H2O (18.7% conversion) [Exocarpos cupressiformis]
Localisation: microsome [Exocarpos cupressiformis, Santalum acuminatum]
Source tissue: seed (developing seeds) [Exocarpos cupressiformis, Santalum acuminatum]
Cloning: gene FADX, DNA and amino acid sequence determination and analysis, phylogenetic analysis and tree, quantitative real-time PCR enzyme expression analysis, recombinant expression in Saccharomyces cerevisiae strains ole1 and INVSc1 in microsomes. Santalaceae FADX expressed in yeast has no detectable DELTA12 desaturase activity either acting on native fatty acids or when supplied with exogenous substrates but instead shows cis-DELTA13 desaturation activity on stearolic acid [Santalum acuminatum]; gene FADX-1A, DNA and amino acid sequence determination and analysis, phylogenetic analysis and tree, quantitative real-time PCR enzyme expression analysis, recombinant expression in Saccharomyces cerevisiae strains ole1 and INVSc1 in microsomes. Santalaceae FADX expressed in yeast has no detectable DELTA12 desaturase activity either acting on native fatty acids or when supplied with exogenous substrates but instead shows cis-DELTA13 desaturation activity on stearolic acid [Exocarpos cupressiformis]
Names used: DELTA13 desaturase [Exocarpos cupressiformis, Santalum acuminatum]; DELTA13 FAD [Exocarpos cupressiformis, Santalum acuminatum]; FADX [Santalum acuminatum]; FADX-1A [Exocarpos cupressiformis]